STING1 acts as a proton channel and promotes autophagosome assembly (Human)
Organism: Homo sapiens
Type: Gene Ontology causal activity model

Steps, upstream to downstream:
1. proton channel activity, enabled by STING1 [direct assay: PMID 37535724]
   hydron (located in Golgi lumen) => hydron (located in cytosol) [PMID 37535724]
   occurs in: Golgi membrane [PMID 37535724]
   part of: autophagosome assembly [PMID 37535724]
   indirectly positively regulates (+) step 2 (ATG5 Atg8-family ligase activity) [direct assay: PMID 37535724]

2. Atg8-family ligase activity, enabled by ATG5 [direct assay: PMID 23202584]
   occurs in: autophagosome [PMID 15292400]
   part of: autophagosome assembly [PMID 23202584]
   directly positively regulates (+) step 6 (MAP1LC3B phosphatidylethanolamine binding) [direct assay: PMID 23202584]

3. cysteine-type endopeptidase activity, enabled by ATG4B [direct assay: PMID 21177865]
   input: MAP1LC3B [PMID 21177865]
   occurs in: autophagosome membrane [PMID 34562084]
   part of: autophagosome assembly [PMID 21177865]
   directly positively regulates (+) step 6 (MAP1LC3B phosphatidylethanolamine binding) [direct assay: PMID 21177865]

4. cysteine-type endopeptidase activity, enabled by ATG4C [direct assay: PMID 21177865]
   input: MAP1LC3B [PMID 21177865]
   part of: autophagosome assembly [PMID 21177865]
   directly positively regulates (+) step 6 (MAP1LC3B phosphatidylethanolamine binding) [direct assay: PMID 21177865]

5. cysteine-type exopeptidase activity, enabled by ATG4D [direct assay: PMID 21177865]
   input: MAP1LC3B [PMID 21177865]
   part of: autophagosome assembly [PMID 21177865]
   directly positively regulates (+) step 6 (MAP1LC3B phosphatidylethanolamine binding) [direct assay: PMID 21177865]

6. phosphatidylethanolamine binding, enabled by MAP1LC3B [direct assay: PMID 15355958]
   occurs in: autophagosome membrane [PMID 21873635]
   part of: autophagosome assembly [PMID 21873635]

Gene products: ATG4B, ATG4C, ATG4D, ATG5, MAP1LC3B, STING1